Pathway figure: Biofilm inhibitor taurolithocholic acid alters colony morphology, specialized metabolism, and virulence of Pseudomonas aeruginosa
Paper: Biofilm inhibitor taurolithocholic acid alters colony morphology, specialized metabolism, and virulence of Pseudomonas aeruginosa. Alanna R. Condren, et al. ACS Infect Dis. ;6(4):603-612. PMC7150652, Figure 6:

Caption: (A) Represents the canonical pathway for pyochelin production with the role iron-bound PQS plays in indirectly (dashed-line) activating pyochelin production. (B) However, TLCA treatment of the WT or ΔpqsH, and Δphz mutants leads to an increase in pyochelin production and subsequently virulence supporting that these genes play a role in the observed increase in pyochelin production from TLCA exposure.
